Type: protein
Organism: Homo sapiens

Curated causal relations that act on it:
RBPJ (Recombining binding protein suppressor of hairless) up-regulates [this protein] by binding.
  Evidence (PMID 9620850; Homo sapiens; Inhibits transcription): Rbp interacts with two transcriptional coactivators: dtafii110, a subunit of tfiid, and tfiia to repress transcription. The domain of dtafii110 targeted by rbp is the same domain that interacts with tfiia

Regulated entity: GTF2A2
Identifier: P52657
Protein name: Transcription initiation factor IIA subunit 2